Organism: Bos taurus

Pathways
Cardiolipin Biosynthesis CL(22:6(4Z,7Z,10Z,13Z,16Z,19Z)/18:1(9Z)/22:6(4Z,7Z,10Z,13Z,16Z,19Z)/22:6(4Z,7Z,10Z,13Z,16Z,19Z)) (SMP0080392); Cardiolipin Biosynthesis CL(22:6(4Z,7Z,10Z,13Z,16Z,19Z)/18:2(9Z,12Z)/18:1(11Z)/16:1(9Z)) (SMP0080393); Cardiolipin Biosynthesis CL(22:6(4Z,7Z,10Z,13Z,16Z,19Z)/18:2(9Z,12Z)/18:1(11Z)/18:1(11Z)) (SMP0080394); Cardiolipin Biosynthesis CL(22:6(4Z,7Z,10Z,13Z,16Z,19Z)/18:2(9Z,12Z)/18:1(11Z)/18:1(9Z)) (SMP0080395); Cardiolipin Biosynthesis CL(22:6(4Z,7Z,10Z,13Z,16Z,19Z)/18:2(9Z,12Z)/18:1(9Z)/16:1(9Z)) (SMP0080396); Cardiolipin Biosynthesis CL(22:6(4Z,7Z,10Z,13Z,16Z,19Z)/18:2(9Z,12Z)/18:1(9Z)/18:1(11Z)) (SMP0080397); Cardiolipin Biosynthesis CL(22:6(4Z,7Z,10Z,13Z,16Z,19Z)/18:2(9Z,12Z)/18:1(9Z)/18:1(9Z)) (SMP0080398); Cardiolipin Biosynthesis CL(22:6(4Z,7Z,10Z,13Z,16Z,19Z)/18:2(9Z,12Z)/18:2(9Z,12Z)/16:1(9Z)) (SMP0080399); Cardiolipin Biosynthesis CL(22:6(4Z,7Z,10Z,13Z,16Z,19Z)/18:2(9Z,12Z)/18:2(9Z,12Z)/18:1(11Z)) (SMP0080400); Cardiolipin Biosynthesis CL(22:6(4Z,7Z,10Z,13Z,16Z,19Z)/18:2(9Z,12Z)/18:2(9Z,12Z)/18:1(9Z)) (SMP0080401); Cardiolipin Biosynthesis CL(22:6(4Z,7Z,10Z,13Z,16Z,19Z)/18:2(9Z,12Z)/18:2(9Z,12Z)/18:2(9Z,12Z)) (SMP0080402); Cardiolipin Biosynthesis CL(22:6(4Z,7Z,10Z,13Z,16Z,19Z)/18:2(9Z,12Z)/22:6(4Z,7Z,10Z,13Z,16Z,19Z)/18:2(9Z,12Z)) (SMP0080403); Cardiolipin Biosynthesis CL(22:6(4Z,7Z,10Z,13Z,16Z,19Z)/18:2(9Z,12Z)/22:6(4Z,7Z,10Z,13Z,16Z,19Z)/20:4(5Z,8Z,11Z,14Z)) (SMP0080404); Cardiolipin Biosynthesis CL(22:6(4Z,7Z,10Z,13Z,16Z,19Z)/18:2(9Z,12Z)/22:6(4Z,7Z,10Z,13Z,16Z,19Z)/22:5(4Z,7Z,10Z,13Z,16Z)) (SMP0080405); Cardiolipin Biosynthesis CL(22:6(4Z,7Z,10Z,13Z,16Z,19Z)/18:2(9Z,12Z)/22:6(4Z,7Z,10Z,13Z,16Z,19Z)/22:5(7Z,10Z,13Z,16Z,19Z)) (SMP0080406); Cardiolipin Biosynthesis CL(22:6(4Z,7Z,10Z,13Z,16Z,19Z)/18:2(9Z,12Z)/22:6(4Z,7Z,10Z,13Z,16Z,19Z)/22:6(4Z,7Z,10Z,13Z,16Z,19Z)) (SMP0080407); Cardiolipin Biosynthesis CL(22:6(4Z,7Z,10Z,13Z,16Z,19Z)/20:2(11Z,14Z)/18:2(9Z,12Z)/18:2(9Z,12Z)) (SMP0080408); Cardiolipin Biosynthesis CL(22:6(4Z,7Z,10Z,13Z,16Z,19Z)/20:3(5Z,8Z,11Z)/18:2(9Z,12Z)/18:1(11Z)) (SMP0080409); Cardiolipin Biosynthesis CL(22:6(4Z,7Z,10Z,13Z,16Z,19Z)/20:3(5Z,8Z,11Z)/18:2(9Z,12Z)/18:1(9Z)) (SMP0080410); Cardiolipin Biosynthesis CL(22:6(4Z,7Z,10Z,13Z,16Z,19Z)/20:3(5Z,8Z,11Z)/18:2(9Z,12Z)/18:2(9Z,12Z)) (SMP0080411); Cardiolipin Biosynthesis CL(22:6(4Z,7Z,10Z,13Z,16Z,19Z)/20:3(8Z,11Z,14Z)/18:2(9Z,12Z)/18:1(11Z)) (SMP0080412); Cardiolipin Biosynthesis CL(22:6(4Z,7Z,10Z,13Z,16Z,19Z)/20:3(8Z,11Z,14Z)/18:2(9Z,12Z)/18:1(9Z)) (SMP0080413); Cardiolipin Biosynthesis CL(22:6(4Z,7Z,10Z,13Z,16Z,19Z)/20:3(8Z,11Z,14Z)/18:2(9Z,12Z)/18:2(9Z,12Z)) (SMP0080414); Cardiolipin Biosynthesis CL(22:6(4Z,7Z,10Z,13Z,16Z,19Z)/20:4(5Z,8Z,11Z,14Z)/18:3(6Z,9Z,12Z)/18:2(9Z,12Z)) (SMP0080415); Cardiolipin Biosynthesis CL(22:6(4Z,7Z,10Z,13Z,16Z,19Z)/20:4(5Z,8Z,11Z,14Z)/18:3(9Z,12Z,15Z)/18:2(9Z,12Z)) (SMP0080416); Cardiolipin Biosynthesis CL(22:6(4Z,7Z,10Z,13Z,16Z,19Z)/20:4(5Z,8Z,11Z,14Z)/22:6(4Z,7Z,10Z,13Z,16Z,19Z)/20:4(5Z,8Z,11Z,14Z)) (SMP0080417); Cardiolipin Biosynthesis CL(22:6(4Z,7Z,10Z,13Z,16Z,19Z)/20:4(5Z,8Z,11Z,14Z)/22:6(4Z,7Z,10Z,13Z,16Z,19Z)/22:5(4Z,7Z,10Z,13Z,16Z)) (SMP0080418); Cardiolipin Biosynthesis CL(22:6(4Z,7Z,10Z,13Z,16Z,19Z)/20:4(5Z,8Z,11Z,14Z)/22:6(4Z,7Z,10Z,13Z,16Z,19Z)/22:5(7Z,10Z,13Z,16Z,19Z)) (SMP0080419); Cardiolipin Biosynthesis CL(22:6(4Z,7Z,10Z,13Z,16Z,19Z)/20:4(5Z,8Z,11Z,14Z)/22:6(4Z,7Z,10Z,13Z,16Z,19Z)/22:6(4Z,7Z,10Z,13Z,16Z,19Z)) (SMP0080420); Cardiolipin Biosynthesis CL(22:6(4Z,7Z,10Z,13Z,16Z,19Z)/20:4(8Z,11Z,14Z,17Z)/18:3(6Z,9Z,12Z)/18:2(9Z,12Z)) (SMP0080421); Cardiolipin Biosynthesis CL(22:6(4Z,7Z,10Z,13Z,16Z,19Z)/20:4(8Z,11Z,14Z,17Z)/18:3(9Z,12Z,15Z)/18:2(9Z,12Z)) (SMP0080422); Cardiolipin Biosynthesis CL(22:6(4Z,7Z,10Z,13Z,16Z,19Z)/22:5(4Z,7Z,10Z,13Z,16Z)/22:6(4Z,7Z,10Z,13Z,16Z,19Z)/22:5(4Z,7Z,10Z,13Z,16Z)) (SMP0080423); Cardiolipin Biosynthesis CL(22:6(4Z,7Z,10Z,13Z,16Z,19Z)/22:5(4Z,7Z,10Z,13Z,16Z)/22:6(4Z,7Z,10Z,13Z,16Z,19Z)/22:5(7Z,10Z,13Z,16Z,19Z)) (SMP0080424); Cardiolipin Biosynthesis CL(22:6(4Z,7Z,10Z,13Z,16Z,19Z)/22:5(4Z,7Z,10Z,13Z,16Z)/22:6(4Z,7Z,10Z,13Z,16Z,19Z)/22:6(4Z,7Z,10Z,13Z,16Z,19Z)) (SMP0080425); Cardiolipin Biosynthesis CL(22:6(4Z,7Z,10Z,13Z,16Z,19Z)/22:5(7Z,10Z,13Z,16Z,19Z)/22:6(4Z,7Z,10Z,13Z,16Z,19Z)/22:5(7Z,10Z,13Z,16Z,19Z)) (SMP0080426); Cardiolipin Biosynthesis CL(22:6(4Z,7Z,10Z,13Z,16Z,19Z)/22:5(7Z,10Z,13Z,16Z,19Z)/22:6(4Z,7Z,10Z,13Z,16Z,19Z)/22:6(4Z,7Z,10Z,13Z,16Z,19Z)) (SMP0080427); Cardiolipin Biosynthesis CL(22:6(4Z,7Z,10Z,13Z,16Z,19Z)/22:6(4Z,7Z,10Z,13Z,16Z,19Z)/18:2(9Z,12Z)/18:2(9Z,12Z)) (SMP0080428); Cardiolipin Biosynthesis CL(22:6(4Z,7Z,10Z,13Z,16Z,19Z)/22:6(4Z,7Z,10Z,13Z,16Z,19Z)/22:6(4Z,7Z,10Z,13Z,16Z,19Z)/22:6(4Z,7Z,10Z,13Z,16Z,19Z)) (SMP0080429); De Novo Triacylglycerol Biosynthesis (SMP0071338); De Novo Triacylglycerol Biosynthesis TG(10:0/10:0/10:0) (SMP0108241); De Novo Triacylglycerol Biosynthesis TG(10:0/10:0/12:0) (SMP0108483); De Novo Triacylglycerol Biosynthesis TG(10:0/10:0/13:0) (SMP0108481); De Novo Triacylglycerol Biosynthesis TG(10:0/10:0/14:0) (SMP0108477); De Novo Triacylglycerol Biosynthesis TG(10:0/10:0/15:0) (SMP0108517); De Novo Triacylglycerol Biosynthesis TG(10:0/10:0/16:0) (SMP0108480); De Novo Triacylglycerol Biosynthesis TG(10:0/10:0/17:0) (SMP0108472); De Novo Triacylglycerol Biosynthesis TG(10:0/10:0/18:0) (SMP0108485); De Novo Triacylglycerol Biosynthesis TG(10:0/10:0/19:0) (SMP0108526); De Novo Triacylglycerol Biosynthesis TG(10:0/10:0/8:0) (SMP0108478); De Novo Triacylglycerol Biosynthesis TG(10:0/10:0/a-13:0) (SMP0108541); De Novo Triacylglycerol Biosynthesis TG(10:0/10:0/a-15:0) (SMP0108542); De Novo Triacylglycerol Biosynthesis TG(10:0/10:0/a-17:0) (SMP0108543); De Novo Triacylglycerol Biosynthesis TG(10:0/10:0/a-21:0) (SMP0108544); De Novo Triacylglycerol Biosynthesis TG(10:0/10:0/a-25:0) (SMP0108545); De Novo Triacylglycerol Biosynthesis TG(10:0/10:0/i-12:0) (SMP0108546); De Novo Triacylglycerol Biosynthesis TG(10:0/10:0/i-13:0) (SMP0108547); De Novo Triacylglycerol Biosynthesis TG(10:0/10:0/i-14:0) (SMP0108548); De Novo Triacylglycerol Biosynthesis TG(10:0/10:0/i-15:0) (SMP0108549); De Novo Triacylglycerol Biosynthesis TG(10:0/10:0/i-16:0) (SMP0108550); De Novo Triacylglycerol Biosynthesis TG(10:0/10:0/i-17:0) (SMP0108551); De Novo Triacylglycerol Biosynthesis TG(10:0/10:0/i-18:0) (SMP0108552); De Novo Triacylglycerol Biosynthesis TG(10:0/10:0/i-19:0) (SMP0108553); De Novo Triacylglycerol Biosynthesis TG(10:0/10:0/i-20:0) (SMP0108554); De Novo Triacylglycerol Biosynthesis TG(10:0/10:0/i-21:0) (SMP0108555); De Novo Triacylglycerol Biosynthesis TG(10:0/10:0/i-22:0) (SMP0108556); De Novo Triacylglycerol Biosynthesis TG(10:0/10:0/i-24:0) (SMP0108557); De Novo Triacylglycerol Biosynthesis TG(10:0/12:0/12:0) (SMP0108470); De Novo Triacylglycerol Biosynthesis TG(10:0/12:0/13:0) (SMP0108512); De Novo Triacylglycerol Biosynthesis TG(10:0/12:0/14:0) (SMP0108445); De Novo Triacylglycerol Biosynthesis TG(10:0/12:0/15:0) (SMP0108471); De Novo Triacylglycerol Biosynthesis TG(10:0/12:0/a-13:0) (SMP0108558); De Novo Triacylglycerol Biosynthesis TG(10:0/12:0/a-15:0) (SMP0108559); De Novo Triacylglycerol Biosynthesis TG(10:0/12:0/a-17:0) (SMP0108560); De Novo Triacylglycerol Biosynthesis TG(10:0/12:0/a-21:0) (SMP0108561); De Novo Triacylglycerol Biosynthesis TG(10:0/12:0/a-25:0) (SMP0108562); De Novo Triacylglycerol Biosynthesis TG(10:0/12:0/i-12:0) (SMP0108563); De Novo Triacylglycerol Biosynthesis TG(10:0/12:0/i-13:0) (SMP0108564); De Novo Triacylglycerol Biosynthesis TG(10:0/12:0/i-14:0) (SMP0108565); De Novo Triacylglycerol Biosynthesis TG(10:0/12:0/i-15:0) (SMP0108566); De Novo Triacylglycerol Biosynthesis TG(10:0/12:0/i-16:0) (SMP0108567); De Novo Triacylglycerol Biosynthesis TG(10:0/12:0/i-17:0) (SMP0108568); De Novo Triacylglycerol Biosynthesis TG(10:0/12:0/i-18:0) (SMP0108569); De Novo Triacylglycerol Biosynthesis TG(10:0/12:0/i-19:0) (SMP0108570); De Novo Triacylglycerol Biosynthesis TG(10:0/12:0/i-20:0) (SMP0108571); De Novo Triacylglycerol Biosynthesis TG(10:0/12:0/i-21:0) (SMP0108572); De Novo Triacylglycerol Biosynthesis TG(10:0/12:0/i-22:0) (SMP0108573); De Novo Triacylglycerol Biosynthesis TG(10:0/12:0/i-24:0) (SMP0108574); De Novo Triacylglycerol Biosynthesis TG(10:0/13:0/13:0) (SMP0108460); De Novo Triacylglycerol Biosynthesis TG(10:0/13:0/15:0) (SMP0108469); De Novo Triacylglycerol Biosynthesis TG(10:0/13:0/16:0) (SMP0108463); De Novo Triacylglycerol Biosynthesis TG(10:0/13:0/8:0) (SMP0108451); De Novo Triacylglycerol Biosynthesis TG(10:0/13:0/a-13:0) (SMP0108575); De Novo Triacylglycerol Biosynthesis TG(10:0/13:0/a-15:0) (SMP0108576); De Novo Triacylglycerol Biosynthesis TG(10:0/13:0/a-17:0) (SMP0108577); De Novo Triacylglycerol Biosynthesis TG(10:0/13:0/a-21:0) (SMP0108578); De Novo Triacylglycerol Biosynthesis TG(10:0/13:0/a-25:0) (SMP0108579); De Novo Triacylglycerol Biosynthesis TG(10:0/13:0/i-12:0) (SMP0108580); De Novo Triacylglycerol Biosynthesis TG(10:0/13:0/i-13:0) (SMP0108581); De Novo Triacylglycerol Biosynthesis TG(10:0/13:0/i-14:0) (SMP0108582); De Novo Triacylglycerol Biosynthesis TG(10:0/13:0/i-15:0) (SMP0108583); De Novo Triacylglycerol Biosynthesis TG(10:0/13:0/i-16:0) (SMP0108584); De Novo Triacylglycerol Biosynthesis TG(10:0/13:0/i-17:0) (SMP0108585); De Novo Triacylglycerol Biosynthesis TG(10:0/13:0/i-18:0) (SMP0108586); De Novo Triacylglycerol Biosynthesis TG(10:0/13:0/i-19:0) (SMP0108587); De Novo Triacylglycerol Biosynthesis TG(10:0/13:0/i-20:0) (SMP0108588); De Novo Triacylglycerol Biosynthesis TG(10:0/13:0/i-21:0) (SMP0108589); De Novo Triacylglycerol Biosynthesis TG(10:0/13:0/i-22:0) (SMP0108590); De Novo Triacylglycerol Biosynthesis TG(10:0/13:0/i-24:0) (SMP0108591); De Novo Triacylglycerol Biosynthesis TG(10:0/14:0/13:0) (SMP0108534); De Novo Triacylglycerol Biosynthesis TG(10:0/14:0/14:0) (SMP0108525); De Novo Triacylglycerol Biosynthesis TG(10:0/14:0/15:0) (SMP0108522); De Novo Triacylglycerol Biosynthesis TG(10:0/14:0/17:0) (SMP0108488); De Novo Triacylglycerol Biosynthesis TG(10:0/14:0/18:0) (SMP0108489); De Novo Triacylglycerol Biosynthesis TG(10:0/14:0/19:0) (SMP0108447); De Novo Triacylglycerol Biosynthesis TG(10:0/14:0/a-13:0) (SMP0108592); De Novo Triacylglycerol Biosynthesis TG(10:0/14:0/a-15:0) (SMP0108593); De Novo Triacylglycerol Biosynthesis TG(10:0/14:0/a-17:0) (SMP0108594); De Novo Triacylglycerol Biosynthesis TG(10:0/14:0/a-21:0) (SMP0108595); De Novo Triacylglycerol Biosynthesis TG(10:0/14:0/a-25:0) (SMP0108596); De Novo Triacylglycerol Biosynthesis TG(10:0/14:0/i-12:0) (SMP0108597); De Novo Triacylglycerol Biosynthesis TG(10:0/14:0/i-13:0) (SMP0108598); De Novo Triacylglycerol Biosynthesis TG(10:0/14:0/i-14:0) (SMP0108599); De Novo Triacylglycerol Biosynthesis TG(10:0/14:0/i-15:0) (SMP0108600); De Novo Triacylglycerol Biosynthesis TG(10:0/14:0/i-16:0) (SMP0108601); De Novo Triacylglycerol Biosynthesis TG(10:0/14:0/i-17:0) (SMP0108602); De Novo Triacylglycerol Biosynthesis TG(10:0/14:0/i-18:0) (SMP0108603); De Novo Triacylglycerol Biosynthesis TG(10:0/14:0/i-19:0) (SMP0108604); De Novo Triacylglycerol Biosynthesis TG(10:0/14:0/i-20:0) (SMP0108605); De Novo Triacylglycerol Biosynthesis TG(10:0/14:0/i-21:0) (SMP0108606); De Novo Triacylglycerol Biosynthesis TG(10:0/14:0/i-22:0) (SMP0108607); De Novo Triacylglycerol Biosynthesis TG(10:0/14:0/i-24:0) (SMP0108608); De Novo Triacylglycerol Biosynthesis TG(10:0/15:0/15:0) (SMP0108476); De Novo Triacylglycerol Biosynthesis TG(10:0/15:0/17:0) (SMP0108461); De Novo Triacylglycerol Biosynthesis TG(10:0/15:0/18:0) (SMP0108523); De Novo Triacylglycerol Biosynthesis TG(10:0/15:0/8:0) (SMP0108494); De Novo Triacylglycerol Biosynthesis TG(10:0/15:0/a-13:0) (SMP0108609); De Novo Triacylglycerol Biosynthesis TG(10:0/15:0/a-15:0) (SMP0108610); De Novo Triacylglycerol Biosynthesis TG(10:0/15:0/a-17:0) (SMP0108611); De Novo Triacylglycerol Biosynthesis TG(10:0/15:0/a-21:0) (SMP0108612); De Novo Triacylglycerol Biosynthesis TG(10:0/15:0/a-25:0) (SMP0108613); De Novo Triacylglycerol Biosynthesis TG(10:0/15:0/i-12:0) (SMP0108614); De Novo Triacylglycerol Biosynthesis TG(10:0/15:0/i-13:0) (SMP0108615); De Novo Triacylglycerol Biosynthesis TG(10:0/15:0/i-14:0) (SMP0108616); De Novo Triacylglycerol Biosynthesis TG(10:0/15:0/i-15:0) (SMP0108617); De Novo Triacylglycerol Biosynthesis TG(10:0/15:0/i-16:0) (SMP0108618); De Novo Triacylglycerol Biosynthesis TG(10:0/15:0/i-17:0) (SMP0108619); De Novo Triacylglycerol Biosynthesis TG(10:0/15:0/i-18:0) (SMP0108620); De Novo Triacylglycerol Biosynthesis TG(10:0/15:0/i-19:0) (SMP0108621); De Novo Triacylglycerol Biosynthesis TG(10:0/15:0/i-20:0) (SMP0108622); De Novo Triacylglycerol Biosynthesis TG(10:0/15:0/i-21:0) (SMP0108623); De Novo Triacylglycerol Biosynthesis TG(10:0/15:0/i-22:0) (SMP0108624); De Novo Triacylglycerol Biosynthesis TG(10:0/15:0/i-24:0) (SMP0108625); De Novo Triacylglycerol Biosynthesis TG(10:0/16:0/12:0) (SMP0108479); De Novo Triacylglycerol Biosynthesis TG(10:0/16:0/14:0) (SMP0108468); De Novo Triacylglycerol Biosynthesis TG(10:0/16:0/15:0) (SMP0108507); De Novo Triacylglycerol Biosynthesis TG(10:0/16:0/16:0) (SMP0108467); De Novo Triacylglycerol Biosynthesis TG(10:0/16:0/17:0) (SMP0108458); De Novo Triacylglycerol Biosynthesis TG(10:0/16:0/18:0) (SMP0108518); De Novo Triacylglycerol Biosynthesis TG(10:0/16:0/8:0) (SMP0108504); De Novo Triacylglycerol Biosynthesis TG(10:0/16:0/a-13:0) (SMP0108626); De Novo Triacylglycerol Biosynthesis TG(10:0/16:0/a-15:0) (SMP0108627); De Novo Triacylglycerol Biosynthesis TG(10:0/16:0/a-17:0) (SMP0108628); De Novo Triacylglycerol Biosynthesis TG(10:0/16:0/a-21:0) (SMP0108629); De Novo Triacylglycerol Biosynthesis TG(10:0/16:0/a-25:0) (SMP0108630); De Novo Triacylglycerol Biosynthesis TG(10:0/16:0/i-12:0) (SMP0108631); De Novo Triacylglycerol Biosynthesis TG(10:0/16:0/i-13:0) (SMP0108632); De Novo Triacylglycerol Biosynthesis TG(10:0/16:0/i-14:0) (SMP0108633); De Novo Triacylglycerol Biosynthesis TG(10:0/16:0/i-15:0) (SMP0108634); De Novo Triacylglycerol Biosynthesis TG(10:0/16:0/i-16:0) (SMP0108635); De Novo Triacylglycerol Biosynthesis TG(10:0/16:0/i-17:0) (SMP0108636); De Novo Triacylglycerol Biosynthesis TG(10:0/16:0/i-18:0) (SMP0108637); De Novo Triacylglycerol Biosynthesis TG(10:0/16:0/i-19:0) (SMP0108638); De Novo Triacylglycerol Biosynthesis TG(10:0/16:0/i-20:0) (SMP0108639); De Novo Triacylglycerol Biosynthesis TG(10:0/16:0/i-21:0) (SMP0108640); De Novo Triacylglycerol Biosynthesis TG(10:0/16:0/i-22:0) (SMP0108641); De Novo Triacylglycerol Biosynthesis TG(10:0/16:0/i-24:0) (SMP0108642); De Novo Triacylglycerol Biosynthesis TG(10:0/17:0/12:0) (SMP0108465); De Novo Triacylglycerol Biosynthesis TG(10:0/17:0/13:0) (SMP0108456); De Novo Triacylglycerol Biosynthesis TG(10:0/17:0/17:0) (SMP0108506); De Novo Triacylglycerol Biosynthesis TG(10:0/17:0/a-13:0) (SMP0108643); De Novo Triacylglycerol Biosynthesis TG(10:0/17:0/a-15:0) (SMP0108644); De Novo Triacylglycerol Biosynthesis TG(10:0/17:0/a-17:0) (SMP0108645); De Novo Triacylglycerol Biosynthesis TG(10:0/17:0/a-21:0) (SMP0108646); De Novo Triacylglycerol Biosynthesis TG(10:0/17:0/a-25:0) (SMP0108647); De Novo Triacylglycerol Biosynthesis TG(10:0/17:0/i-12:0) (SMP0108648); De Novo Triacylglycerol Biosynthesis TG(10:0/17:0/i-13:0) (SMP0108649); De Novo Triacylglycerol Biosynthesis TG(10:0/17:0/i-14:0) (SMP0108650); De Novo Triacylglycerol Biosynthesis TG(10:0/17:0/i-15:0) (SMP0108651); De Novo Triacylglycerol Biosynthesis TG(10:0/17:0/i-16:0) (SMP0108652); De Novo Triacylglycerol Biosynthesis TG(10:0/17:0/i-17:0) (SMP0108653); De Novo Triacylglycerol Biosynthesis TG(10:0/17:0/i-18:0) (SMP0108654); De Novo Triacylglycerol Biosynthesis TG(10:0/17:0/i-19:0) (SMP0108655); De Novo Triacylglycerol Biosynthesis TG(10:0/17:0/i-20:0) (SMP0108656); De Novo Triacylglycerol Biosynthesis TG(10:0/17:0/i-21:0) (SMP0108657); De Novo Triacylglycerol Biosynthesis TG(10:0/17:0/i-22:0) (SMP0108658); De Novo Triacylglycerol Biosynthesis TG(10:0/17:0/i-24:0) (SMP0108659); De Novo Triacylglycerol Biosynthesis TG(10:0/18:0/12:0) (SMP0108495); De Novo Triacylglycerol Biosynthesis TG(10:0/18:0/13:0) (SMP0108492); De Novo Triacylglycerol Biosynthesis TG(10:0/18:0/17:0) (SMP0108452); De Novo Triacylglycerol Biosynthesis TG(10:0/18:0/18:0) (SMP0108448); De Novo Triacylglycerol Biosynthesis TG(10:0/18:0/19:0) (SMP0108503); De Novo Triacylglycerol Biosynthesis TG(10:0/18:0/8:0) (SMP0108466); De Novo Triacylglycerol Biosynthesis TG(10:0/18:0/a-13:0) (SMP0108660); De Novo Triacylglycerol Biosynthesis TG(10:0/18:0/a-15:0) (SMP0108661); De Novo Triacylglycerol Biosynthesis TG(10:0/18:0/a-17:0) (SMP0108662); De Novo Triacylglycerol Biosynthesis TG(10:0/18:0/a-21:0) (SMP0108663); De Novo Triacylglycerol Biosynthesis TG(10:0/18:0/a-25:0) (SMP0108664); De Novo Triacylglycerol Biosynthesis TG(10:0/18:0/i-12:0) (SMP0108665); De Novo Triacylglycerol Biosynthesis TG(10:0/18:0/i-13:0) (SMP0108666); De Novo Triacylglycerol Biosynthesis TG(10:0/18:0/i-14:0) (SMP0108667); De Novo Triacylglycerol Biosynthesis TG(10:0/18:0/i-15:0) (SMP0108668); De Novo Triacylglycerol Biosynthesis TG(10:0/18:0/i-16:0) (SMP0108669); De Novo Triacylglycerol Biosynthesis TG(10:0/18:0/i-17:0) (SMP0108670); De Novo Triacylglycerol Biosynthesis TG(10:0/18:0/i-18:0) (SMP0108671); De Novo Triacylglycerol Biosynthesis TG(10:0/18:0/i-19:0) (SMP0108672); De Novo Triacylglycerol Biosynthesis TG(10:0/18:0/i-20:0) (SMP0108673); De Novo Triacylglycerol Biosynthesis TG(10:0/18:0/i-21:0) (SMP0108674); De Novo Triacylglycerol Biosynthesis TG(10:0/18:0/i-22:0) (SMP0108675); De Novo Triacylglycerol Biosynthesis TG(10:0/18:0/i-24:0) (SMP0108676); De Novo Triacylglycerol Biosynthesis TG(10:0/19:0/12:0) (SMP0108511); De Novo Triacylglycerol Biosynthesis TG(10:0/19:0/13:0) (SMP0108473); De Novo Triacylglycerol Biosynthesis TG(10:0/19:0/15:0) (SMP0108533); De Novo Triacylglycerol Biosynthesis TG(10:0/19:0/16:0) (SMP0108496); De Novo Triacylglycerol Biosynthesis TG(10:0/19:0/17:0) (SMP0108521); De Novo Triacylglycerol Biosynthesis TG(10:0/19:0/19:0) (SMP0108514); De Novo Triacylglycerol Biosynthesis TG(10:0/19:0/a-13:0) (SMP0108677); De Novo Triacylglycerol Biosynthesis TG(10:0/19:0/a-15:0) (SMP0108678); De Novo Triacylglycerol Biosynthesis TG(10:0/19:0/a-17:0) (SMP0108679); De Novo Triacylglycerol Biosynthesis TG(10:0/19:0/a-21:0) (SMP0108680); De Novo Triacylglycerol Biosynthesis TG(10:0/19:0/a-25:0) (SMP0108681); De Novo Triacylglycerol Biosynthesis TG(10:0/19:0/i-12:0) (SMP0108682); De Novo Triacylglycerol Biosynthesis TG(10:0/19:0/i-13:0) (SMP0108683); De Novo Triacylglycerol Biosynthesis TG(10:0/19:0/i-14:0) (SMP0108684); De Novo Triacylglycerol Biosynthesis TG(10:0/19:0/i-15:0) (SMP0108685); De Novo Triacylglycerol Biosynthesis TG(10:0/19:0/i-16:0) (SMP0108686); De Novo Triacylglycerol Biosynthesis TG(10:0/19:0/i-17:0) (SMP0108687); De Novo Triacylglycerol Biosynthesis TG(10:0/19:0/i-18:0) (SMP0108688); De Novo Triacylglycerol Biosynthesis TG(10:0/19:0/i-19:0) (SMP0108689); De Novo Triacylglycerol Biosynthesis TG(10:0/19:0/i-20:0) (SMP0108690); De Novo Triacylglycerol Biosynthesis TG(10:0/19:0/i-21:0) (SMP0108691); De Novo Triacylglycerol Biosynthesis TG(10:0/19:0/i-22:0) (SMP0108692); De Novo Triacylglycerol Biosynthesis TG(10:0/19:0/i-24:0) (SMP0108693); De Novo Triacylglycerol Biosynthesis TG(10:0/20:0/a-13:0) (SMP0108694); De Novo Triacylglycerol Biosynthesis TG(10:0/20:0/a-15:0) (SMP0108695); De Novo Triacylglycerol Biosynthesis TG(10:0/20:0/a-17:0) (SMP0108696); De Novo Triacylglycerol Biosynthesis TG(10:0/20:0/a-21:0) (SMP0108697); De Novo Triacylglycerol Biosynthesis TG(10:0/20:0/a-25:0) (SMP0108698); De Novo Triacylglycerol Biosynthesis TG(10:0/20:0/i-12:0) (SMP0108699); De Novo Triacylglycerol Biosynthesis TG(10:0/20:0/i-13:0) (SMP0108700); De Novo Triacylglycerol Biosynthesis TG(10:0/20:0/i-14:0) (SMP0108701); De Novo Triacylglycerol Biosynthesis TG(10:0/20:0/i-15:0) (SMP0108702); De Novo Triacylglycerol Biosynthesis TG(10:0/20:0/i-16:0) (SMP0108703); De Novo Triacylglycerol Biosynthesis TG(10:0/20:0/i-17:0) (SMP0108704); De Novo Triacylglycerol Biosynthesis TG(10:0/20:0/i-18:0) (SMP0108705); De Novo Triacylglycerol Biosynthesis TG(10:0/20:0/i-19:0) (SMP0108706); De Novo Triacylglycerol Biosynthesis TG(10:0/20:0/i-20:0) (SMP0108707); De Novo Triacylglycerol Biosynthesis TG(10:0/20:0/i-21:0) (SMP0108708); De Novo Triacylglycerol Biosynthesis TG(10:0/20:0/i-22:0) (SMP0108709); De Novo Triacylglycerol Biosynthesis TG(10:0/20:0/i-24:0) (SMP0108710); De Novo Triacylglycerol Biosynthesis TG(10:0/21:0/a-13:0) (SMP0108711); De Novo Triacylglycerol Biosynthesis TG(10:0/21:0/a-15:0) (SMP0108712); De Novo Triacylglycerol Biosynthesis TG(10:0/21:0/a-17:0) (SMP0108713); De Novo Triacylglycerol Biosynthesis TG(10:0/21:0/a-21:0) (SMP0108714); De Novo Triacylglycerol Biosynthesis TG(10:0/21:0/a-25:0) (SMP0108715); De Novo Triacylglycerol Biosynthesis TG(10:0/21:0/i-12:0) (SMP0108716); De Novo Triacylglycerol Biosynthesis TG(10:0/21:0/i-13:0) (SMP0108717); De Novo Triacylglycerol Biosynthesis TG(10:0/21:0/i-14:0) (SMP0108718); De Novo Triacylglycerol Biosynthesis TG(10:0/21:0/i-15:0) (SMP0108719); De Novo Triacylglycerol Biosynthesis TG(10:0/21:0/i-16:0) (SMP0108720); De Novo Triacylglycerol Biosynthesis TG(10:0/21:0/i-17:0) (SMP0108721); De Novo Triacylglycerol Biosynthesis TG(10:0/21:0/i-18:0) (SMP0108722); De Novo Triacylglycerol Biosynthesis TG(10:0/21:0/i-19:0) (SMP0108723); De Novo Triacylglycerol Biosynthesis TG(10:0/21:0/i-20:0) (SMP0108724); De Novo Triacylglycerol Biosynthesis TG(10:0/21:0/i-21:0) (SMP0108725); De Novo Triacylglycerol Biosynthesis TG(10:0/21:0/i-22:0) (SMP0108726); De Novo Triacylglycerol Biosynthesis TG(10:0/21:0/i-24:0) (SMP0108727); De Novo Triacylglycerol Biosynthesis TG(10:0/22:0/a-13:0) (SMP0108728); De Novo Triacylglycerol Biosynthesis TG(10:0/22:0/a-15:0) (SMP0108729); De Novo Triacylglycerol Biosynthesis TG(10:0/22:0/a-17:0) (SMP0108730); De Novo Triacylglycerol Biosynthesis TG(10:0/22:0/a-21:0) (SMP0108731)

Protein: Dihydroxyacetone phosphate acyltransferase (gene GNPAT, UniProt A4IF87, BMDBP00212) (part 16 of 47)